# beta-lactamase class A KPC
KEGG ortholog K18768
Symbol: blaKPC
EC: 3.5.2.6

[Pathways]
- beta-Lactam resistance (map01501)

[Modules]
- Carbapenem resistance (M00851)

[Functional classification]
- KEGG Orthology (KO) > Brite Hierarchies > Protein families: signaling and cellular processes > Antimicrobial resistance genes
- Enzymes > 3. Hydrolases > 3.5  Acting on carbon-nitrogen bonds, other than peptide bonds > 3.5.2  In cyclic amides > 3.5.2.6  beta-lactamase
- Antimicrobial resistance genes > Gene variants > beta-Lactamase genes > Class A [MT]
- Antimicrobial resistance: KEGG signatures [br01600.html] > Signature KOs for antimicrobial resistance

[Cross-references]
- COG: COG2367
- GO: 0008800

[References]
- Yigit H et al. Novel carbapenem-hydrolyzing beta-lactamase, KPC-1, from a carbapenem-resistant strain of Klebsiella pneumoniae. Antimicrob Agents Chemother 45:1151-61 (2001) doi:10.1128/AAC.45.4.1151-1161.2001
